Organism: Homo sapiens

Regulation collected from pathway and interaction resources:
hsa-miR-182-5p targets the mRNA of [this gene product] [miRTarBase; PMID 25682742]

Intercellular roles and location: intracellular

Target: ZFAND4
Identifier: Q86XD8
Protein name: AN1-type zinc finger protein 4